Target: CTSF
Organism: Homo sapiens
Identifier: Q9UBX1
Protein name: Cathepsin F

Regulation collected from pathway and interaction resources:
1. HLA-DMA (HLA class II histocompatibility antigen, DM alpha chain) acts on CTSF [Macrophage; PMID 14966190]
2. HLA-DMB (HLA class II histocompatibility antigen, DM beta chain) acts on CTSF [Macrophage; PMID 14966190]
3. HLA-DOA (HLA class II histocompatibility antigen, DO alpha chain) acts on CTSF [Macrophage; PMID 14966190]
4. HLA-DOB (HLA class II histocompatibility antigen, DO beta chain) acts on CTSF [Macrophage; PMID 14966190]
5. HLA-DPA1 (HLA class II histocompatibility antigen, DP alpha 1 chain) acts on CTSF [Macrophage; PMID 14966190]
6. HLA-DPB1 (HLA class II histocompatibility antigen, DP beta 1 chain) acts on CTSF [Macrophage; PMID 14966190]
7. HLA-DQA1 (HLA class II histocompatibility antigen, DQ alpha 1 chain) acts on CTSF [Macrophage; PMID 14966190]
8. HLA-DQA2 (HLA class II histocompatibility antigen, DQ alpha 2 chain) acts on CTSF [Macrophage; PMID 14966190]
9. HLA-DQB1 (HLA class II histocompatibility antigen, DQ beta 1 chain) acts on CTSF [Macrophage; PMID 14966190]
10. HLA-DQB2 (HLA class II histocompatibility antigen, DQ beta 2 chain) acts on CTSF [Macrophage; PMID 14966190]
11. HLA-DRA (HLA class II histocompatibility antigen, DR alpha chain) acts on CTSF [Macrophage; PMID 14966190]
12. HLA-DRB1 (HLA class II histocompatibility antigen, DRB1 beta chain) acts on CTSF [Macrophage; PMID 14966190]
13. HLA-DRB3 (HLA class II histocompatibility antigen, DR beta 3 chain) acts on CTSF [Macrophage; PMID 14966190]
14. HLA-DRB4 (HLA class II histocompatibility antigen, DR beta 4 chain) acts on CTSF [Macrophage; PMID 14966190]
15. HLA-DRB5 (HLA class II histocompatibility antigen, DR beta 5 chain) acts on CTSF [Macrophage; PMID 14966190]
16. Signalling regulators without a cited paper, each inhibits CTSF: CSTA [Wang]
17. MYC (Myc proto-oncogene protein) induces transcription of CTSF [DoRothEA-A, HTRI, HTRIdb, RegNetwork, TRED, DoRothEA confidence A; PMID 12695333]

Intercellular roles and location: extracellular, intracellular, receptor